Relations of Homo sapiens TRAJ23 in Comparative Toxicogenomics Database, through Pathway Commons

TRAJ23 is affected by S-(1,2-dichlorovinyl)-L-cysteine [PMID 35811015]; lipopolysaccharide [PMID 35811015].